manganese chloride (part 19 of 21)
Homo sapiens, Comparative Toxicogenomics Database, MeSH C025340

- [manganese chloride results in increased abundance of Manganese] which results in decreased expression of TRAPPC11 mRNA (PMID 39836092)
- [[sodium arsenite results in increased abundance of Arsenic] co-treated with [manganese chloride results in increased abundance of Manganese]] results in decreased expression of TRAPPC11 mRNA (PMID 39836092)
- [manganese chloride results in increased abundance of Manganese] which results in decreased expression of TRAPPC4 mRNA (PMID 39836092)
- [manganese chloride results in increased abundance of Manganese] which results in decreased expression of TRERF1 mRNA (PMID 39836092)
- [[sodium arsenite results in increased abundance of Arsenic] co-treated with [manganese chloride results in increased abundance of Manganese]] results in decreased expression of TRERF1 mRNA (PMID 39836092)
- [[sodium arsenite results in increased abundance of Arsenic] co-treated with [manganese chloride results in increased abundance of Manganese]] results in increased expression of TRIB3 mRNA (PMID 39836092)
- [manganese chloride results in increased abundance of Manganese] which results in increased expression of TRIM14 mRNA (PMID 39836092)
- [[sodium arsenite results in increased abundance of Arsenic] co-treated with [manganese chloride results in increased abundance of Manganese]] results in increased expression of TRIM14 mRNA (PMID 39836092)
- [[sodium arsenite results in increased abundance of Arsenic] co-treated with [manganese chloride results in increased abundance of Manganese]] results in increased expression of TRIM16 mRNA (PMID 39836092)
- [[sodium arsenite results in increased abundance of Arsenic] co-treated with [manganese chloride results in increased abundance of Manganese]] results in increased expression of TRIM16L mRNA (PMID 39836092)
- [manganese chloride results in increased abundance of Manganese] which results in decreased expression of TRIM37 mRNA (PMID 39836092)
- [[sodium arsenite results in increased abundance of Arsenic] co-treated with [manganese chloride results in increased abundance of Manganese]] results in decreased expression of TRIM41 mRNA (PMID 39836092)
- [manganese chloride results in increased abundance of Manganese] which results in increased expression of TRIM5 mRNA (PMID 39836092)
- [[sodium arsenite results in increased abundance of Arsenic] co-treated with [manganese chloride results in increased abundance of Manganese]] results in increased expression of TRIM56 mRNA (PMID 39836092)
- [[sodium arsenite results in increased abundance of Arsenic] co-treated with [manganese chloride results in increased abundance of Manganese]] results in decreased expression of TRIM6 mRNA (PMID 39836092)
- [manganese chloride results in increased abundance of Manganese] which results in decreased expression of TRIP12 mRNA (PMID 39836092)
- [[sodium arsenite results in increased abundance of Arsenic] co-treated with [manganese chloride results in increased abundance of Manganese]] results in decreased expression of TRIP12 mRNA (PMID 39836092)
- [[sodium arsenite results in increased abundance of Arsenic] co-treated with [manganese chloride results in increased abundance of Manganese]] results in increased expression of TRMT1 mRNA (PMID 39836092)
- [[sodium arsenite results in increased abundance of Arsenic] co-treated with [manganese chloride results in increased abundance of Manganese]] results in increased expression of TRMT10A mRNA (PMID 39836092)
- [manganese chloride results in increased abundance of Manganese] which results in increased expression of TRMT10C mRNA (PMID 39836092)
- [[sodium arsenite results in increased abundance of Arsenic] co-treated with [manganese chloride results in increased abundance of Manganese]] results in increased expression of TRMT10C mRNA (PMID 39836092)
- [manganese chloride results in increased abundance of Manganese] which results in increased expression of TRMT61B mRNA (PMID 39836092)
- [[sodium arsenite results in increased abundance of Arsenic] co-treated with [manganese chloride results in increased abundance of Manganese]] results in decreased expression of TRMU mRNA (PMID 39836092)
- [[sodium arsenite results in increased abundance of Arsenic] co-treated with [manganese chloride results in increased abundance of Manganese]] results in increased expression of TRMU mRNA (PMID 39836092)
- [[sodium arsenite results in increased abundance of Arsenic] co-treated with [manganese chloride results in increased abundance of Manganese]] results in decreased expression of TRNAU1AP mRNA (PMID 39836092)
- [manganese chloride results in increased abundance of Manganese] which results in increased expression of TRNT1 mRNA (PMID 39836092)
- [[sodium arsenite results in increased abundance of Arsenic] co-treated with [manganese chloride results in increased abundance of Manganese]] results in increased expression of TRO mRNA (PMID 39836092)
- [[sodium arsenite results in increased abundance of Arsenic] co-treated with [manganese chloride results in increased abundance of Manganese]] results in increased expression of TRPT1 mRNA (PMID 39836092)
- [manganese chloride results in increased abundance of Manganese] which results in decreased expression of TRRAP mRNA (PMID 39836092)
- [manganese chloride results in increased abundance of Manganese] which results in increased expression of TRUB1 mRNA (PMID 39836092)
- [[sodium arsenite results in increased abundance of Arsenic] co-treated with [manganese chloride results in increased abundance of Manganese]] results in increased expression of TRUB1 mRNA (PMID 39836092)
- [[sodium arsenite results in increased abundance of Arsenic] co-treated with [manganese chloride results in increased abundance of Manganese]] results in increased expression of TSN mRNA (PMID 39836092)
- [[sodium arsenite results in increased abundance of Arsenic] co-treated with [manganese chloride results in increased abundance of Manganese]] results in increased expression of TSNAX mRNA (PMID 39836092)
- [[sodium arsenite results in increased abundance of Arsenic] co-treated with [manganese chloride results in increased abundance of Manganese]] results in decreased expression of TSPAN4 mRNA (PMID 39836092)
- [manganese chloride results in increased abundance of Manganese] which results in increased expression of TSPYL4 mRNA (PMID 39836092)
- [[sodium arsenite results in increased abundance of Arsenic] co-treated with [manganese chloride results in increased abundance of Manganese]] results in increased expression of TSPYL4 mRNA (PMID 39836092)
- [[sodium arsenite results in increased abundance of Arsenic] co-treated with [manganese chloride results in increased abundance of Manganese]] results in increased expression of TSR2 mRNA (PMID 39836092)
- [[sodium arsenite results in increased abundance of Arsenic] co-treated with [manganese chloride results in increased abundance of Manganese]] results in increased expression of TTC1 mRNA (PMID 39836092)
- [[sodium arsenite results in increased abundance of Arsenic] co-treated with [manganese chloride results in increased abundance of Manganese]] results in decreased expression of TTC12 mRNA (PMID 39836092)
- [[sodium arsenite results in increased abundance of Arsenic] co-treated with [manganese chloride results in increased abundance of Manganese]] results in decreased expression of TTC13 mRNA (PMID 39836092)
- [manganese chloride results in increased abundance of Manganese] which results in increased expression of TTC19 mRNA (PMID 39836092)
- [manganese chloride results in increased abundance of Manganese] which results in increased expression of TTC21B mRNA (PMID 39836092)
- [manganese chloride results in increased abundance of Manganese] which results in decreased expression of TTC28 mRNA (PMID 39836092)
- [[sodium arsenite results in increased abundance of Arsenic] co-treated with [manganese chloride results in increased abundance of Manganese]] results in decreased expression of TTC3 mRNA (PMID 39836092)
- [[sodium arsenite results in increased abundance of Arsenic] co-treated with [manganese chloride results in increased abundance of Manganese]] results in decreased expression of TTC31 mRNA (PMID 39836092)
- [manganese chloride results in increased abundance of Manganese] which results in increased expression of TTC33 mRNA (PMID 39836092)
- [[sodium arsenite results in increased abundance of Arsenic] co-treated with [manganese chloride results in increased abundance of Manganese]] results in increased expression of TTC33 mRNA (PMID 39836092)
- [manganese chloride results in increased abundance of Manganese] which results in increased expression of TTC39B mRNA (PMID 39836092)
- [manganese chloride results in increased abundance of Manganese] which results in increased expression of TTC9C mRNA (PMID 39836092)
- [[sodium arsenite results in increased abundance of Arsenic] co-treated with [manganese chloride results in increased abundance of Manganese]] results in increased expression of TTC9C mRNA (PMID 39836092)
- [manganese chloride results in increased abundance of Manganese] which results in decreased expression of TTF2 mRNA (PMID 39836092)
- [[sodium arsenite results in increased abundance of Arsenic] co-treated with [manganese chloride results in increased abundance of Manganese]] results in increased expression of TTLL11 mRNA (PMID 39836092)
- [[sodium arsenite results in increased abundance of Arsenic] co-treated with [manganese chloride results in increased abundance of Manganese]] results in increased expression of TTLL12 mRNA (PMID 39836092)
- [[sodium arsenite results in increased abundance of Arsenic] co-treated with [manganese chloride results in increased abundance of Manganese]] results in decreased expression of TTYH3 mRNA (PMID 39836092)
- [manganese chloride results in increased abundance of Manganese] which results in increased expression of TUBA3E mRNA (PMID 39836092)
- [manganese chloride results in increased abundance of Manganese] which results in increased expression of TUBB8 mRNA (PMID 39836092)
- [[sodium arsenite results in increased abundance of Arsenic] co-treated with [manganese chloride results in increased abundance of Manganese]] results in decreased expression of TUBD1 mRNA (PMID 39836092)
- [[sodium arsenite results in increased abundance of Arsenic] co-treated with [manganese chloride results in increased abundance of Manganese]] results in decreased expression of TUBG1 mRNA (PMID 39836092)
- [manganese chloride results in increased abundance of Manganese] which results in decreased expression of TUBGCP4 mRNA (PMID 39836092)
- [manganese chloride results in increased abundance of Manganese] which results in decreased expression of TUBGCP5 mRNA (PMID 39836092)
- [[sodium arsenite results in increased abundance of Arsenic] co-treated with [manganese chloride results in increased abundance of Manganese]] results in decreased expression of TUBGCP5 mRNA (PMID 39836092)
- [[sodium arsenite results in increased abundance of Arsenic] co-treated with [manganese chloride results in increased abundance of Manganese]] results in increased expression of TUFT1 mRNA (PMID 39836092)
- [[sodium arsenite results in increased abundance of Arsenic] co-treated with [manganese chloride results in increased abundance of Manganese]] results in decreased expression of TULP3 mRNA (PMID 39836092)
- [[sodium arsenite results in increased abundance of Arsenic] co-treated with [manganese chloride results in increased abundance of Manganese]] results in decreased expression of TUT4 mRNA (PMID 39836092)
- [[sodium arsenite results in increased abundance of Arsenic] co-treated with [manganese chloride results in increased abundance of Manganese]] results in decreased expression of TWIST1 mRNA (PMID 39836092)
- [[sodium arsenite results in increased abundance of Arsenic] co-treated with [manganese chloride results in increased abundance of Manganese]] results in increased expression of TXLNG mRNA (PMID 39836092)
- [[sodium arsenite results in increased abundance of Arsenic] co-treated with [manganese chloride results in increased abundance of Manganese]] results in increased expression of TXN mRNA (PMID 39836092)
- [manganese chloride results in increased abundance of Manganese] which results in increased expression of TXNDC15 mRNA (PMID 39836092)
- [[sodium arsenite results in increased abundance of Arsenic] co-treated with [manganese chloride results in increased abundance of Manganese]] results in increased expression of TXNDC15 mRNA (PMID 39836092)
- [[sodium arsenite results in increased abundance of Arsenic] co-treated with [manganese chloride results in increased abundance of Manganese]] results in increased expression of TXNDC9 mRNA (PMID 39836092)
- [manganese chloride results in increased abundance of Manganese] which results in increased expression of TXNIP mRNA (PMID 39836092)
- [[sodium arsenite results in increased abundance of Arsenic] co-treated with [manganese chloride results in increased abundance of Manganese]] results in increased expression of TXNL1 mRNA (PMID 39836092)
- [[sodium arsenite results in increased abundance of Arsenic] co-treated with [manganese chloride results in increased abundance of Manganese]] results in increased expression of TXNRD1 mRNA (PMID 39836092)
- [[sodium arsenite results in increased abundance of Arsenic] co-treated with [manganese chloride results in increased abundance of Manganese]] results in decreased expression of TYMS mRNA (PMID 39836092)
- [[sodium arsenite results in increased abundance of Arsenic] co-treated with [manganese chloride results in increased abundance of Manganese]] results in increased expression of TYW5 mRNA (PMID 39836092)
- [manganese chloride results in increased abundance of Manganese] which results in decreased expression of U2AF2 mRNA (PMID 39836092)
- [[sodium arsenite results in increased abundance of Arsenic] co-treated with [manganese chloride results in increased abundance of Manganese]] results in decreased expression of UACA mRNA (PMID 39836092)
- manganese chloride results in decreased activity of and results in decreased ubiquitination of UBA1 protein (PMID 25714994)
- [[sodium arsenite results in increased abundance of Arsenic] co-treated with [manganese chloride results in increased abundance of Manganese]] results in increased expression of UBA6 mRNA (PMID 39836092)
- [manganese chloride results in increased abundance of Manganese] which results in increased expression of UBALD2 mRNA (PMID 39836092)
- [[sodium arsenite results in increased abundance of Arsenic] co-treated with [manganese chloride results in increased abundance of Manganese]] results in increased expression of UBALD2 mRNA (PMID 39836092)
- [[sodium arsenite results in increased abundance of Arsenic] co-treated with [manganese chloride results in increased abundance of Manganese]] results in increased expression of UBASH3B mRNA (PMID 39836092)
- [manganese chloride results in increased abundance of Manganese] which results in decreased expression of UBE2D2 mRNA (PMID 39836092)
- [[sodium arsenite results in increased abundance of Arsenic] co-treated with [manganese chloride results in increased abundance of Manganese]] results in increased expression of UBE2L6 mRNA (PMID 39836092)
- [manganese chloride results in increased abundance of Manganese] which results in decreased expression of UBE2N mRNA (PMID 39836092)
- [[sodium arsenite results in increased abundance of Arsenic] co-treated with [manganese chloride results in increased abundance of Manganese]] results in increased expression of UBE2O mRNA (PMID 39836092)
- [[sodium arsenite results in increased abundance of Arsenic] co-treated with [manganese chloride results in increased abundance of Manganese]] results in increased expression of UBE2S mRNA (PMID 39836092)
- [[sodium arsenite results in increased abundance of Arsenic] co-treated with [manganese chloride results in increased abundance of Manganese]] results in increased expression of UBE3A mRNA (PMID 39836092)
- [[sodium arsenite results in increased abundance of Arsenic] co-treated with [manganese chloride results in increased abundance of Manganese]] results in increased expression of UBIAD1 mRNA (PMID 39836092)
- [[sodium arsenite results in increased abundance of Arsenic] co-treated with [manganese chloride results in increased abundance of Manganese]] results in increased expression of UBQLN1 mRNA (PMID 39836092)
- [manganese chloride results in increased abundance of Manganese] which results in increased expression of UBR2 mRNA (PMID 39836092)
- [[sodium arsenite results in increased abundance of Arsenic] co-treated with [manganese chloride results in increased abundance of Manganese]] results in increased expression of UBR3 mRNA (PMID 39836092)
- [manganese chloride results in increased abundance of Manganese] which results in decreased expression of UBR4 mRNA (PMID 39836092)
- [[sodium arsenite results in increased abundance of Arsenic] co-treated with [manganese chloride results in increased abundance of Manganese]] results in decreased expression of UBTD2 mRNA (PMID 39836092)
- [[sodium arsenite results in increased abundance of Arsenic] co-treated with [manganese chloride results in increased abundance of Manganese]] results in increased expression of UBXN1 mRNA (PMID 39836092)
- [manganese chloride results in increased abundance of Manganese] which results in decreased expression of UBXN6 mRNA (PMID 39836092)
- [[sodium arsenite results in increased abundance of Arsenic] co-treated with [manganese chloride results in increased abundance of Manganese]] results in increased expression of UCHL1 mRNA (PMID 39836092)
- [manganese chloride results in increased abundance of Manganese] which results in decreased expression of UCK1 mRNA (PMID 39836092)
- [[sodium arsenite results in increased abundance of Arsenic] co-treated with [manganese chloride results in increased abundance of Manganese]] results in decreased expression of UCK1 mRNA (PMID 39836092)
- [[sodium arsenite results in increased abundance of Arsenic] co-treated with [manganese chloride results in increased abundance of Manganese]] results in increased expression of UFL1 mRNA (PMID 39836092)
- [[sodium arsenite results in increased abundance of Arsenic] co-treated with [manganese chloride results in increased abundance of Manganese]] results in increased expression of UFM1 mRNA (PMID 39836092)
- [[sodium arsenite results in increased abundance of Arsenic] co-treated with [manganese chloride results in increased abundance of Manganese]] results in decreased expression of UGCG mRNA (PMID 39836092)
- [manganese chloride results in increased abundance of Manganese] which results in increased expression of ULBP3 mRNA (PMID 39836092)
- [[sodium arsenite results in increased abundance of Arsenic] co-treated with [manganese chloride results in increased abundance of Manganese]] results in increased expression of ULBP3 mRNA (PMID 39836092)
- [manganese chloride results in increased abundance of Manganese] which results in decreased expression of ULK4 mRNA (PMID 39836092)
- [[sodium arsenite results in increased abundance of Arsenic] co-treated with [manganese chloride results in increased abundance of Manganese]] results in increased expression of UMPS mRNA (PMID 39836092)
- [manganese chloride results in increased abundance of Manganese] which results in decreased expression of UNC93B1 mRNA (PMID 39836092)
- [[sodium arsenite results in increased abundance of Arsenic] co-treated with [manganese chloride results in increased abundance of Manganese]] results in decreased expression of UNK mRNA (PMID 39836092)
- [[sodium arsenite results in increased abundance of Arsenic] co-treated with [manganese chloride results in increased abundance of Manganese]] results in increased expression of UNKL mRNA (PMID 39836092)
- [manganese chloride results in increased abundance of Manganese] which results in decreased expression of UQCRC1 mRNA (PMID 39836092)
- [[sodium arsenite results in increased abundance of Arsenic] co-treated with [manganese chloride results in increased abundance of Manganese]] results in decreased expression of UQCRC1 mRNA (PMID 39836092)
- [[sodium arsenite results in increased abundance of Arsenic] co-treated with [manganese chloride results in increased abundance of Manganese]] results in decreased expression of UROS mRNA (PMID 39836092)
- [[sodium arsenite results in increased abundance of Arsenic] co-treated with [manganese chloride results in increased abundance of Manganese]] results in increased expression of USE1 mRNA (PMID 39836092)
- [[sodium arsenite results in increased abundance of Arsenic] co-treated with [manganese chloride results in increased abundance of Manganese]] results in increased expression of USP14 mRNA (PMID 39836092)
- [manganese chloride results in increased abundance of Manganese] which results in decreased expression of USP24 mRNA (PMID 39836092)
- [[sodium arsenite results in increased abundance of Arsenic] co-treated with [manganese chloride results in increased abundance of Manganese]] results in decreased expression of USP24 mRNA (PMID 39836092)
- [manganese chloride results in increased abundance of Manganese] which results in decreased expression of USP30 mRNA (PMID 39836092)
- [manganese chloride results in increased abundance of Manganese] which results in decreased expression of USP31 mRNA (PMID 39836092)
- [manganese chloride results in increased abundance of Manganese] which results in decreased expression of USP34 mRNA (PMID 39836092)
- [[sodium arsenite results in increased abundance of Arsenic] co-treated with [manganese chloride results in increased abundance of Manganese]] results in decreased expression of USP34 mRNA (PMID 39836092)
- [[sodium arsenite results in increased abundance of Arsenic] co-treated with [manganese chloride results in increased abundance of Manganese]] results in increased expression of USP38 mRNA (PMID 39836092)
- [manganese chloride results in increased abundance of Manganese] which results in decreased expression of USP9X mRNA (PMID 39836092)
- [manganese chloride results in increased abundance of Manganese] which results in increased expression of USPL1 mRNA (PMID 39836092)
- [[sodium arsenite results in increased abundance of Arsenic] co-treated with [manganese chloride results in increased abundance of Manganese]] results in increased expression of USPL1 mRNA (PMID 39836092)
- [[sodium arsenite results in increased abundance of Arsenic] co-treated with [manganese chloride results in increased abundance of Manganese]] results in increased expression of UTP11 mRNA (PMID 39836092)
- [manganese chloride results in increased abundance of Manganese] which results in increased expression of UTP14A mRNA (PMID 39836092)
- [[sodium arsenite results in increased abundance of Arsenic] co-treated with [manganese chloride results in increased abundance of Manganese]] results in increased expression of UTP14A mRNA (PMID 39836092)
- [[sodium arsenite results in increased abundance of Arsenic] co-treated with [manganese chloride results in increased abundance of Manganese]] results in increased expression of UTP15 mRNA (PMID 39836092)
- [[sodium arsenite results in increased abundance of Arsenic] co-treated with [manganese chloride results in increased abundance of Manganese]] results in increased expression of UTP20 mRNA (PMID 39836092)
- [[sodium arsenite results in increased abundance of Arsenic] co-treated with [manganese chloride results in increased abundance of Manganese]] results in increased expression of UTP25 mRNA (PMID 39836092)
- [[sodium arsenite results in increased abundance of Arsenic] co-treated with [manganese chloride results in increased abundance of Manganese]] results in increased expression of UTP3 mRNA (PMID 39836092)
- [manganese chloride results in increased abundance of Manganese] which results in increased expression of UTP6 mRNA (PMID 39836092)
- [[sodium arsenite results in increased abundance of Arsenic] co-treated with [manganese chloride results in increased abundance of Manganese]] results in increased expression of UTP6 mRNA (PMID 39836092)
- [manganese chloride results in increased abundance of Manganese] which results in decreased expression of UTRN mRNA (PMID 39836092)
- [[sodium arsenite results in increased abundance of Arsenic] co-treated with [manganese chloride results in increased abundance of Manganese]] results in decreased expression of UTRN mRNA (PMID 39836092)
- [[sodium arsenite results in increased abundance of Arsenic] co-treated with [manganese chloride results in increased abundance of Manganese]] results in increased expression of UVRAG mRNA (PMID 39836092)
- [[sodium arsenite results in increased abundance of Arsenic] co-treated with [manganese chloride results in increased abundance of Manganese]] results in decreased expression of VAMP1 mRNA (PMID 39836092)
- [manganese chloride results in increased abundance of Manganese] which results in increased expression of VAMP4 mRNA (PMID 39836092)
- [manganese chloride results in increased abundance of Manganese] which results in increased expression of VANGL2 mRNA (PMID 39836092)
- [[sodium arsenite results in increased abundance of Arsenic] co-treated with [manganese chloride results in increased abundance of Manganese]] results in increased expression of VANGL2 mRNA (PMID 39836092)
- [manganese chloride results in increased abundance of Manganese] which results in decreased expression of VAPB mRNA (PMID 39836092)
- [[sodium arsenite results in increased abundance of Arsenic] co-treated with [manganese chloride results in increased abundance of Manganese]] results in decreased expression of VAPB mRNA (PMID 39836092)
- [[sodium arsenite results in increased abundance of Arsenic] co-treated with [manganese chloride results in increased abundance of Manganese]] results in decreased expression of VASH1 mRNA (PMID 39836092)
- [[sodium arsenite results in increased abundance of Arsenic] co-treated with [manganese chloride results in increased abundance of Manganese]] results in increased expression of VAV1 mRNA (PMID 39836092)
- Echinomycin inhibits the reaction [manganese chloride results in increased secretion of VEGFA protein] (PMID 19263519)
- [[sodium arsenite results in increased abundance of Arsenic] co-treated with [manganese chloride results in increased abundance of Manganese]] results in increased expression of VEGFA mRNA (PMID 39836092)
- [manganese chloride results in increased abundance of Manganese] which results in increased expression of VEGFB mRNA (PMID 39836092)
- [[sodium arsenite results in increased abundance of Arsenic] co-treated with [manganese chloride results in increased abundance of Manganese]] results in increased expression of VEGFB mRNA (PMID 39836092)
- [[sodium arsenite results in increased abundance of Arsenic] co-treated with [manganese chloride results in increased abundance of Manganese]] results in increased expression of VEGFC mRNA (PMID 39836092)
- [[sodium arsenite results in increased abundance of Arsenic] co-treated with [manganese chloride results in increased abundance of Manganese]] results in increased expression of VGLL4 mRNA (PMID 39836092)
- [[sodium arsenite results in increased abundance of Arsenic] co-treated with [manganese chloride results in increased abundance of Manganese]] results in decreased expression of VKORC1 mRNA (PMID 39836092)
- [manganese chloride results in increased abundance of Manganese] which results in increased expression of VKORC1L1 mRNA (PMID 39836092)
- [[sodium arsenite results in increased abundance of Arsenic] co-treated with [manganese chloride results in increased abundance of Manganese]] results in decreased expression of VLDLR mRNA (PMID 39836092)
- [[sodium arsenite results in increased abundance of Arsenic] co-treated with [manganese chloride results in increased abundance of Manganese]] results in decreased expression of VPS13B mRNA (PMID 39836092)
- [manganese chloride results in increased abundance of Manganese] which results in decreased expression of VPS26B mRNA (PMID 39836092)
- [[sodium arsenite results in increased abundance of Arsenic] co-treated with [manganese chloride results in increased abundance of Manganese]] results in decreased expression of VPS26B mRNA (PMID 39836092)
- [manganese chloride results in increased abundance of Manganese] which results in increased expression of VPS36 mRNA (PMID 39836092)
- [[sodium arsenite results in increased abundance of Arsenic] co-treated with [manganese chloride results in increased abundance of Manganese]] results in increased expression of VPS37B mRNA (PMID 39836092)
- [manganese chloride results in increased abundance of Manganese] which results in decreased expression of VPS4A mRNA (PMID 39836092)
- [[sodium arsenite results in increased abundance of Arsenic] co-treated with [manganese chloride results in increased abundance of Manganese]] results in decreased expression of VWDE mRNA (PMID 39836092)
- [[sodium arsenite results in increased abundance of Arsenic] co-treated with [manganese chloride results in increased abundance of Manganese]] results in decreased expression of WASF3 mRNA (PMID 39836092)
- [[sodium arsenite results in increased abundance of Arsenic] co-treated with [manganese chloride results in increased abundance of Manganese]] results in decreased expression of WBP1L mRNA (PMID 39836092)
- [[sodium arsenite results in increased abundance of Arsenic] co-treated with [manganese chloride results in increased abundance of Manganese]] results in decreased expression of WBP4 mRNA (PMID 39836092)
- [[sodium arsenite results in increased abundance of Arsenic] co-treated with [manganese chloride results in increased abundance of Manganese]] results in increased expression of WDCP mRNA (PMID 39836092)
